MNXR163229: Up4Uhydrolase,asymmetrically

Reaction: P1,P4-Bis(5-uridyl)tetraphosphate (MNXM1094425) + H2O (WATER) = UTP (MNXM1101474) + UMP (MNXM1104823)
Not balanced or not checked.

The same reaction in each source database:
- BiGG UP4UH1 (Up4Uhydrolase,asymmetrically): 2 H+ + UMP C9H11N2O9P + UTP C9H11N2O15P3 = H2O H2O + P1,P4-Bis(5-uridyl)tetraphosphate
